A compound

Properties
- Formula: C26H34O6
- Exact mass: 442.2355
- Mol weight: 442.54

Classification
- Compounds with biological roles > Steroids > 24-Carbon atoms > Bufanolide derivatives
- Lipids > ST  Sterol lipids > ST01 Sterols > ST0113 Bufanolides and derivatives

Name of this compound: Cinobufagin
KEGG compound C16931

Cross-references
- CAS: 470-37-1
- PubChem: 96023423
- ChEBI: 80805
- LIPIDMAPS: LMST01130032
- NIKKAJI: J12.037E
